Reaction: O6 antigen x4 core oligosaccharide lipid A (MNXM1093453) = Periplasmic lipid A binding protein (MNXM148424) + O6 antigen x4 core oligosaccharide lipid A (MNXM149143)
Not balanced or not checked.
Compounds:
- O6 antigen x4 core oligosaccharide lipid A (MNXM1093453; biggM:o6a4colipa_LptA)
- Periplasmic lipid A binding protein (MNXM148424; biggM:LptA)
- O6 antigen x4 core oligosaccharide lipid A (MNXM149143; biggM:o6a4colipa)

The same reaction in each source database:
- BiGG: O6 antigen x4 core oligosaccharide lipid A O225H390N2O120P2 = Periplasmic lipid A binding protein + O6 antigen x4 core oligosaccharide lipid A O225H390N2O120P2

Names: O6 antigen x4 core oligosaccharide lipid A transport periplasm to extracellular

Source identifiers: BiGG O6A4COLIPAt1ex
MetaNetX MNXR159817
